# mitochondrial pyruvate carrier 1
Class: transporter
Family: SLC54 Mitochondrial pyruvate carriers
Genes: human MPC1; mouse Mpc1; rat Mpc1

Ligands:
1. α-Cyano-5-phenyl-2,4-pentadienic acid (inhibitor, inhibition; pIC50 6.7; rat; PMID 1156402)
2. α-cyano-4-hydroxycinnamate (inhibitor, inhibition; pIC50 5.8; rat; PMID 1156402)
3. α-cyanocinnamate (inhibitor, inhibition; pIC50 6.7; rat; PMID 1156402)
4. UK-5099 (inhibitor, inhibition; pIC50 7.3; rat; PMID 1156402)
5. mitoglitazone (inhibitor, inhibition; pIC50 5.9; mouse; PMID 23513224)